Curated chemical-gene interactions, Comparative Toxicogenomics Database
Organism: Rattus norvegicus

The compound binds to protein:
- Htr1a (PMID 11697552)

Compound: alverine (MeSH C010846)
